Organism: Bacillus subtilis 168
Source: SubtiWiki

Genes in order:
1. yitB (BSU_10930): phospho-adenylylsulfate sulfotransferase
2. yitA (BSU_10920): sulfate adenylyltransferase
3. yisZ (BSU_10910): adenylylsulfate kinase

Sigma factor: sigK

Operon: yitB to yisZ operon
